PRKAA1: pathway-derived functional interactions
Reactome functional interaction network. Organism: Homo sapiens.

PRKAA1 acts on [activation] MLXIPL.
PRKAA1 acts on [catalysis, same complex, shared input] ATG101, ATG13, RB1CC1, ULK1.
PRKAA1 acts on [catalysis] AMBRA1, ATG14, BECN1, DYNLL1, DYNLL2, LAMTOR1, LAMTOR2, LAMTOR3, LAMTOR4, LAMTOR5, MLST8, MTOR, PIK3C3, PIK3R4, RHEB, RPTOR, RRAGA, RRAGB, RRAGC, RRAGD, SLC38A9, TP53, TSC1, TSC2.
PRKAA1 is acted on by [activation] LEPR.
PRKAA1 is acted on by [catalysis] CAB39, CAB39L, CAMKK2, PPM1A, STK11, STRADA, STRADB.
PRKAA1 is acted on by [expression control] CTCFL.
PRKAA1 is functionally linked, without direction, to [catalysis, inhibition] MAPT.
PRKAA1 is functionally linked, without direction, to [predicted, same complex] PRKAA2.
PRKAA1 is functionally linked, without direction, to [same complex, shared input] SESN1, SESN2.
PRKAA1 is functionally linked, without direction, to [same complex] PRKAB1, PRKAB2, PRKAG1, PRKAG2, PRKAG3.
PRKAA1 is functionally linked, without direction, to [same reaction] CALM3.